(A–C) Schematics of Wnt signaling components in the absence of a Wnt signal (A), the presence of a Wnt signal (B), and the presence of a Wnt signal blocked by the displacement of Tcf7l2 by dnTcf7l2 (C)
Wnt signaling meets internal dissent. Elizabeth A. Grove. Genes Dev. 2011 Sep 1;25(17):1759-1762. PMC3175712, F1

(A–C) Schematics of Wnt signaling components in the absence of a Wnt signal (A), the presence of a Wnt signal (B), and the presence of a Wnt signal blocked by the displacement of Tcf7l2 by dnTcf7l2 (C). (A) Without a Wnt signal, β-catenin is phosphorylated by a protein complex surrounding GSK3β and sent for ubiquitination. In the nucleus of the cell, Tcf7l2 associates with the Groucho-TLE corepressors, as well as other repressors (HDAC and CtBP1). Transcription of Wnt target genes is repressed. Asterisks indicate components of the Wnt signaling pathway that found are up-regulated by Vax2 (see also C). (B) The Wnt ligand binds to its Frizzled receptors and LRP coreceptors. Dvl breaks up the GSK3β-centered protein complex, releasing β-catenin, which translocates to the nucleus, displaces corepressors, and attaches to the β-catenin-binding site (βc-BS) on Tcf7l2. Target Wnt genes are expressed. (C) DnTcfl72 has displaced Tcf7l2 in the nucleus. Because dnTcfl72 lacks a β-catenin-binding site, it remains a transcriptional repressor even in the presence of a Wnt signal and the subsequent availability of β-catenin. The cell has, in effect, become “blind” to the Wnt signal (see ).

Candidate Homo sapiens genes, from OCR of the figure and alias matching: APC, GSK3A, GSK3B, CTNNB1, TAF2
